Pathway figure: Protein Kinase Signaling Pathways in Plant-Colletotrichum Interaction
Paper: Protein Kinase Signaling Pathways in Plant-Colletotrichum Interaction. Lingyan Jiang, et al. Front Plant Sci. 2021;12:829645. PMC8811371, F2

Caption: Protein kinase pathways in Colletotrichum pathogens. (B) cAMP signaling pathway, MAPK cascades and MOR pathway in C. orbiculare. cAMP-PKA signaling pathway (adenylate cyclase Cac1, PKA regulatory unit Rpk1, PKA catalytic unit Cpk1) is involved in conidial germination, appressorium penetration and invasive growth. The CoMekk1-CoMk1 module is involved in conidial germination, appressorium formation and penetration. CoMaf1 is involved in appressorium formation. The MOR pathway (scaffold proteins CoPag1 and CoHym1, NDR kinase CoCbk1 and transcription factor MTF4) is involved in appressorium penetration and invasive growth. GTPase-activating protein CoIra1 and GTPase CoRas2 function upstream of cAMP and MAPK signaling pathways. CoIra1 inhibits the activity of CoRas2, and CoRas2 positively regulates cAMP and MAPK pathways. (A) cAMP signaling pathway and MAPK cascades in C. gloeosporioides. GTPase protein RhoB downregulates cAMP levels and controls the development of infection-related structures and pathogenicity. CgMck1-CgMek1/CgMkk1-CgSlt2/CgMps1 and CgSte11-CgSte7-CgMk1 cascade regulate infection-related morphogenesis and pathogenesis. CgMck1-CgMek1/CgMkk1-CgSlt2/CgMps1 cascade regulates cell wall remodeling and stress responses. CgSte11-CgSte7-CgMk1 and CgHog1-mediated cascades contribute to osmotic responses. (C) cAMP, MAPK and MOR pathway in C. higginsianum. All three pathways regulate the differentiation of infection-related morphogenesis and pathogenicity. Guanine exchange factors ChRgf and ChCdc25 activate Ras2 and positively regulate cAMP levels. C. higginsianum MAPK pathway is composed of MAPKK ChSte7 and MAPK ChMk1. In MOR pathway, ChMob2 binds to ChCbk1, forming an active complex, which potentially regulates transcription factors ChSsd1 and ChAce2.
